An enzyme

Reaction
* ATP + acylglycerol = ADP + acyl-sn-glycerol 3-phosphate

Reactions in KEGG
* ATP + 1-Acylglycerol <=> ADP + 1-Acyl-sn-glycerol 3-phosphate (R02757)
* ATP + 2-Acylglycerol <=> ADP + 2-Acyl-sn-glycerol 3-phosphate (R02758)
* ATP + Acylglycerol <=> ADP + Acyl-sn-glycerol 3-phosphate (R03754)

Substrates
* ATP; acylglycerol

Products
* ADP; acyl-sn-glycerol 3-phosphate

Pathways
* Glycerolipid metabolism (map00561)
* Metabolic pathways (map01100)

The enzyme described above: acylglycerol kinase
EC 2.7.1.94
Class: Transferases > Transferring phosphorus-containing groups > Phosphotransferases with an alcohol group as acceptor
Systematic name: ATP:acylglycerol 3-phosphotransferase
Also called: monoacylglycerol kinase; monoacylglycerol kinase (phosphorylating); sn-2-monoacylglycerol kinase; MGK; monoglyceride kinase; monoglyceride phosphokinase

Comment
* Acts on both 1- and 2-acylglycerols.

Orthologs
* acylglycerol kinase (AGK, K09881): human AGK

History
* EC 2.7.1.94 created 1976

References
* PIERINGER RA and HOKIN LE. Biosynthesis of lysophosphatdic acid from monoglyceride and adenosine triphosphate. J Biol Chem 237:653-8 (1962) PMID:14486486
* PIERINGER RA and KUNNES RS. THE BIOSYNTHESIS OF PHOSPHATIDIC ACID AND LYSOPHOSPHATIDIC ACID BY GLYCERIDE PHOSPHOKINASE PATHWAYS IN ESCHERICHIA COLI. J Biol Chem 240:2833-8 (1965) PMID:14342303
